Possible Homo sapiens genes, matched automatically to the figure's text: TALDO1, LRSAM1, TAAR1, GPM6A, METTL3

Caption: Schematic representation of epigenetic modifications in RNA molecules during human herpesvirus (HHV) infections. (a) After the introduction of the viral DNA into the cytoplasm and posterior transcription of viral genes, writer enzymes perform various epigenetic modifications, such as methyl 6-adenosine (m6A), pseudouridylation (Ψ), methyl-5 cytosine (m5C) and 2′-O-methylation (2-OM). (b) The m6A modification is the most prevalent modification in mRNA and takes place during pre-mRNA synthesis in the nucleus. (c) Pseudouridylation is the most abundant modification in stable RNAs, it is irreversible and occurs through two pathways: an RNA-dependent pathway and RNA-independent pathway. (d) The m5C modification is related to improved function and stability of RNA molecules. (e) The 2-OM modification is found in rRNA and tRNA molecules and is associated with increased stability and translation modulation of mRNAs.
Paper: Role of Epitranscriptomic and Epigenetic Modifications during the Lytic and Latent Phases of Herpesvirus Infections. Abel A. Soto, et al. Microorganisms. 2022 Sep;10(9):1754. PMC9503318, F1
Pathway figure: Epitranscriptomic and Epigenetic Modifications during the Lytic and Latent Phases of Herpesvirus Infections
